# CMP-N,N'-diacetyllegionaminic acid synthase
EC 2.7.7.82
Class: Transferases > Transferring phosphorus-containing groups > Nucleotidyltransferases
Systematic name: CTP:N,N'-diacetyllegionaminate cytidylyltransferase
Also called: CMP-N,N'-diacetyllegionaminic acid synthetase; neuA (gene name); legF (gene name)

Reaction:
- CTP + N,N'-diacetyllegionaminate = CMP-N,N'-diacetyllegionaminate + diphosphate

Reactions in KEGG:
- CTP + N,N'-Diacetyllegionaminate <=> CMP-N,N'-diacetyllegionaminate + Diphosphate (R10182)

Substrates:
- CTP; N,N'-diacetyllegionaminate

Products:
- CMP-N,N'-diacetyllegionaminate; diphosphate

Pathways:
- O-Antigen nucleotide sugar biosynthesis (map00541)
- Metabolic pathways (map01100)

Comment:
- Isolated from the bacteria Legionella pneumophila and Campylobacter jejuni. Involved in biosynthesis of legionaminic acid, a sialic acid-like derivative that is incorporated into virulence-associated cell surface glycoconjugates which may include lipopolysaccharide (LPS), capsular polysaccharide, pili and flagella.

Orthologs:
- CMP-N,N'-diacetyllegionaminic acid synthase (legF, ptmB, K18431)

History:
- EC 2.7.7.82 created 2012

References:
- Glaze PA et al. Biosynthesis of CMP-N,N'-diacetyllegionaminic acid from UDP-N,N'-diacetylbacillosamine in Legionella pneumophila. Biochemistry 47:3272-82 (2008) PMID:18275154
- Schoenhofen IC et al. The CMP-legionaminic acid pathway in Campylobacter: biosynthesis involving novel GDP-linked precursors. Glycobiology 19:715-25 (2009) PMID:19282391
